Left side:
- (1E,2S)-2-methylbutanal oxime: CHEBI:134628; formula C5H11NO, charge 0; SMILES CC[C@H](C)/C=N/O
Right side:
- (1Z,2S)-2-methylbutanal oxime: CHEBI:134629; formula C5H11NO, charge 0; SMILES CC[C@H](C)/C=N\O
Reaction SMILES (left to right): [H]/C(=N\O)[C@@H](C)CC>>[H]/C(=N/O)[C@@H](C)CC
Status: approved, chemically balanced.

Literature: PMID:21045121

These participants make up RHEA:51940: (1E,2S)-2-methylbutanal oxime = (1Z,2S)-2-methylbutanal oxime
Cross-references: MetaCyc RXN-9640; KEGG R10030
Comment: RHEA:51940 part of RHEA:28422
